Candidate Homo sapiens genes, from OCR of the figure and alias matching: MMP1, MAPK1, EGFR, GAPDH, MAPK3, ICAM1, VCAM1, MMP3, MAPK14
Candidate Mus musculus genes, from OCR of the figure and alias matching: Mapk1, Egfr, Gapdh, Mapk3, Icam1, Vcam1, Mmp3, Mapk14

Caption: Potential protein functional module with the best score in the PPI network
Paper: Effect of dapagliflozin on diabetic patients with cardiovascular disease via MAPK signalling pathway. Zhaodi Yue, et al. J Cell Mol Med. 2021 Aug;25(15):7500-7512. PMC8335696, F3
Pathway figure: Effect of dapagliflozin on diabetic patients with cardiovascular disease via MAPK signalling pathway
